Regulon: HmgR regulon
Organism: Pseudomonas aeruginosa PAO1
Source: RegPrecise 3
Regulator type: Transcription factor
Regulation mode: repressor
Size: 5 genes in 2 operons
Method: comparative genomics reconstruction; positions are relative to the first gene's start codon
Biological process: Tyrosine degradation
Effector: Homogentisate
Regulator family: IclR
Regulator locus tag: PA2010
Regulog: HmgR - Pseudomonadaceae

Regulated operons:
Operon hmgR
  Site: ATCGTAATTCAATTACGCA at -86 (score 6.2)
  hmgR (PA2010): Tyrosine degradation transcriptional regulator, IclR family
Operon hmgA-hmgC-hmgB-COG2814
  Site: TGCGTAATTGAATTACGAT at -93 (score 6.2)
  hmgA (PA2009): Homogentisate 1,2-dioxygenase (EC 1.13.11.5)
  hmgC (PA2008): Fumarylacetoacetase (EC 3.7.1.2)
  hmgB (PA2007): Maleylacetoacetate isomerase (EC 5.2.1.2)
  COG2814 (PA2006): Predicted tyrosine transporter, COG2814 family
